Participants:
- 1-(9Z-octadecenoyl)-glycerol [1-oleoylglycerol]: CHEBI:75342; formula C21H40O4, charge 0; SMILES CCCCCCCC/C=C\CCCCCCCC(=O)OCC(O)CO
- 1,3-di-(9Z-octadecenoyl)-glycerol [1,3-dioleoylglycerol]: CHEBI:75735; formula C39H72O5, charge 0; SMILES CCCCCCCC/C=C\CCCCCCCC(=O)OCC(O)COC(=O)CCCCCCC/C=C\CCCCCCCC
- 1,2,3-tri-(9Z-octadecenoyl)-glycerol [triolein]: CHEBI:53753; formula C57H104O6, charge 0; SMILES CCCCCCCC/C=C\CCCCCCCC(=O)OCC(COC(=O)CCCCCCC/C=C\CCCCCCCC)OC(=O)CCCCCCC/C=C\CCCCCCCC
- glycerol: CHEBI:17754; formula C3H8O3, charge 0; SMILES OCC(O)CO
Reaction SMILES (left to right): CCCCCCCC/C=C\CCCCCCCC(=O)OCC(O)CO.CCCCCCCC/C=C\CCCCCCCC(=O)OCC(O)COC(=O)CCCCCCC/C=C\CCCCCCCC>>CCCCCCCC/C=C\CCCCCCCC(=O)OCC(COC(=O)CCCCCCC/C=C\CCCCCCCC)OC(=O)CCCCCCC/C=C\CCCCCCCC.OCC(O)CO
Status: approved, chemically balanced.

Enzymes curated in Swiss-Prot (7 proteins, 4 organisms):
- Homo sapiens (Human): PNPLA4, Patatin-like phospholipase domain-containing protein 4 (P41247; physiological direction left-to-right; experimental; PMID:15364929); PNPLA2, Patatin-like phospholipase domain-containing protein 2 (Q96AD5; physiological direction left-to-right; experimental; PMID:15364929); PNPLA3, 1-acylglycerol-3-phosphate O-acyltransferase PNPLA3 (Q9NST1; physiological direction left-to-right; experimental; PMID:15364929)
- Bos taurus (Bovine): PNPLA2, Patatin-like phospholipase domain-containing protein 2 (Q2KI18; physiological direction left-to-right; by similarity)
- Mus musculus (Mouse): Pnpla2, Patatin-like phospholipase domain-containing protein 2 (Q8BJ56; physiological direction left-to-right; by similarity); Pnpla3, 1-acylglycerol-3-phosphate O-acyltransferase Pnpla3 (Q91WW7; physiological direction left-to-right; by similarity)
- Rattus norvegicus (Rat): Pnpla2, Patatin-like phospholipase domain-containing protein 2 (P0C548; physiological direction left-to-right; by similarity)

Literature: PMID:15364929

These participants make up RHEA:38331: 1-(9Z-octadecenoyl)-glycerol + 1,3-di-(9Z-octadecenoyl)-glycerol = 1,2,3-tri-(9Z-octadecenoyl)-glycerol + glycerol
Specific form of: a 1-acylglycerol + a 1,3-diacylglycerol = a triacylglycerol + glycerol (RHEA:44440)
